ONECUT2 (one cut homeobox 2)
Signalling relations curated in SPIKE. Organism: Homo sapiens.

- Upstream: TBX21 regulates (effect not stated) ONECUT2 by transcription regulation [Furuno 2008, PMID 18418398]